MNXR170307: reaction in the MetaNetX namespace

Reaction: hexanoyl-sn-glycero-3-phosphoethanolamine + 1-hexanoyl-2-heptanoyl-sn-glycero-3-phosphocholine = 2-heptanoyl-sn-glycero-3-phosphocholine + 1,2-dihexanoyl-sn-glycero-3-phosphoethanolamine
Not balanced or not checked.
Compounds:
- hexanoyl-sn-glycero-3-phosphoethanolamine (MNXM1089171; chebi:138267), C5H12NO6P*2, charge 0, SMILES [*]OC[C@H](COP(=O)([O-])OCC[NH3+])O[*]
- 1-hexanoyl-2-heptanoyl-sn-glycero-3-phosphocholine (MNXM745439; chebi:138197), C21H42NO8P, charge 0, SMILES CCCCCCC(=O)O[C@H](COC(=O)CCCCC)COP(=O)([O-])OCC[N+](C)(C)C
- 2-heptanoyl-sn-glycero-3-phosphocholine (MNXM69033; chebi:138266), C15H32NO7P, charge 0, SMILES CCCCCCC(=O)O[C@H](CO)COP(=O)([O-])OCC[N+](C)(C)C
- 1,2-dihexanoyl-sn-glycero-3-phosphoethanolamine (MNXM72692; chebi:138216), C17H34NO8P, charge 0, SMILES CCCCCC(=O)OC[C@H](COP(=O)([O-])OCC[NH3+])OC(=O)CCCCC

The same reaction in each source database:
- Rhea 54544: 1,2-dihexanoyl-sn-glycero-3-phosphoethanolamine + 2-heptanoyl-sn-glycero-3-phosphocholine = hexanoyl-sn-glycero-3-phosphoethanolamine + 1-hexanoyl-2-heptanoyl-sn-glycero-3-phosphocholine
